FEZF2 (FEZ family zinc finger 2)
Homo sapiens, CollecTRI

Content: signed transcription factor to target gene interactions collected from curated and text-mined resources

Activated targets (1):
- SEMA5A (semaphorin 5A): GEREDB; PMID 16611727

Repressed targets (2):
- HES5 (hes family bHLH transcription factor 5): ExTRI, Pavlidis2021; PMID 20431123
- MDM2 (MDM2 proto-oncogene): ExTRI, SIGNOR; PMID 23677067

Targets with no sign in the literature, counted as activated by default (6):
- CCN2 (cellular communication network factor 2): ExTRI; PMID 15560785
- SPON1 (spondin 1): ExTRI; PMID 22592270
- FEZF2 (FEZ family zinc finger 2): ExTRI; PMID 21228164
- IAPP (islet amyloid polypeptide): ExTRI; PMID 9001221
- TBR1 (T-box brain transcription factor 1): ExTRI; PMID 21228164
- CS (citrate synthase): ExTRI; PMID 21285371
